Organism: Homo sapiens
Type: enzyme
EC: 2.7.11.22
General function: Involved in protein kinase activity
Domains: Pkinase (PF00069)

## Associated metabolites
Adenosine triphosphate; ADP

## Gene Ontology
Function: protein kinase activity; atp binding; adenyl ribonucleotide binding; adenyl nucleotide binding; purine nucleoside binding; kinase activity; transferase activity, transferring phosphorus-containing groups; transferase activity; catalytic activity; binding; nucleoside binding
Process: phosphorylation; protein amino acid phosphorylation; phosphate metabolic process; phosphorus metabolic process; cellular metabolic process; metabolic process

## References
PMID 15057824

Protein: Putative uncharacterized protein VRK3 (gene VRK3, UniProt Q8IV63, HMDBP09479, locus 19q13); also called SubName: cDNA FLJ53256, highly similar to Homo sapiens vaccinia related kinase 3 (VRK3), transcript variant 2, mRNA